Etiocholan-3alpha-ol-17-one (cpd02677) in ModelSEED biochemistry

formula C19H30O2, charge 0, mass 290.0; SMILES C[C@]12CC[C@@H](O)C[C@H]1CC[C@@H]1[C@@H]2CC[C@]2(C)C(=O)CC[C@@H]12; InChIKey QGXBDMJGAMFCBF-BNSUEQOYSA-N

Synonyms: (3alpha,5beta)-3-hydroxyandrostan-17-one; 3alpha-Hydroxy-5beta-androstan-17-one; 3alpha-Hydroxyetiocholan-17-one; 3alpha-etiocholanolone; 3alpha-hydroxy-5beta-androstan-17-one; 5-isoandrosterone; 5beta-androstan-3alpha-ol-17-one; 5beta-androsterone

KEGG C04373; ChEBI 28195; BiGG ahandrostan

Consumed in:
- NAD + Etiocholan-3alpha-ol-17-one <=> NADH + H+ + 5beta-Androstane-3,17-dione (rxn03000, EC 1.1.1.152, 1.1.1.50)
- NADP + Etiocholan-3alpha-ol-17-one <=> NADPH + H+ + 5beta-Androstane-3,17-dione (rxn03001, EC 1.1.1.50)
- UDPglucuronate + Etiocholan-3alpha-ol-17-one <=> UDP + H+ + Etiocholan-3alpha-ol-17-one 3-glucuronide (rxn03024, EC 2.4.1.17)